secreted effector protein SopD2
KEGG ortholog K23936
Symbol: sopD2

## Pathways
Salmonella infection (map05132)

## Networks
Salmonella (nt06181)
Salmonella SopD2 to Rab7-regulated microtubule minus-end directed transport (N01296)

## References
Brumell JH et al. SopD2 is a novel type III secreted effector of Salmonella typhimurium that targets late endocytic compartments upon delivery into host cells. Traffic 4:36-48 (2003) PMID:12535274
